Reaction: 12methedecACP c (MNXM1091594) + carboxyacetyl-[acyl-carrier protein] (MNXM731937) = 14-methyl-3-oxo-hexa-decanoyl-ACP (MNXM1091618) + CO2 (MNXM13) + acyl carrier protein
Not balanced or not checked.
Compounds:
- 12methedecACP c (MNXM1091594; biggM:12methedec)
- carboxyacetyl-[acyl-carrier protein] (MNXM731937; chebi:17330), C3H3O3S*, charge 0, SMILES [*]SC(=O)CC(=O)O
- 14-methyl-3-oxo-hexa-decanoyl-ACP (MNXM1091618; biggM:14m3ohdACP)
- CO2 (MNXM13; chebi:16526), CO2, charge 0, SMILES O=C=O
- acyl carrier protein (named as in the source reaction)

The same reaction in each source database:
- BiGG: Acyl carrier protein + CO2 CO2 + 14-methyl-3-oxo-hexa-decanoyl-ACP = H+ + Malonyl-[acyl-carrier protein] + 12methedecACP c

Names: 12-methyl-tetra-decanoyl-ACP malonyl-acyl-carrier-protein C-acyltransferase decarboxylating

Source identifiers: BiGG MTDACP
MetaNetX MNXR159722
